MNXR174560: Mg2+-ATPase

Reaction: H(+) (MNXM1) [side 1] + PA(18:0/18:3(9Z,12Z,15Z)) (MNXM32539) [side 2] + ADP (MNXM40333) [side 1] + phosphate (MNXM9) [side 1] = PA(18:0/18:3(9Z,12Z,15Z)) (MNXM32539) [side 1] + ATP (MNXM3) [side 1] + H2O (WATER) [side 1]
Mass and charge balanced. Transport between compartments.
EC numbers: 3.6.3.1 (Transferred entry: 7.6.2.1)

The same reaction in each source database:
- ModelSEED rxn18233 (Mg2+-ATPase; 3.6.3.1-RXN.ce.metaexp.CPD-8269_CPD-8269; ATP phosphohydrolase (phospholipid-flipping); aminophospholipid-transporting ATPase; flippase; phospholipid-translocating ATPase): H2O [inside] + ATP [inside] + 1-18:0-2-18:3-phosphatidate [inside] = ADP [inside] + Phosphate [inside] + H+ [inside] + 1-18:0-2-18:3-phosphatidate [outside]
